# Ofatumumab (USAN/INN)
KEGG drug D09314
Also called: Ofatumumab (genetical recombination) (JAN); Arzerra (TN); Kesimpta (TN)

Properties:
Formula: C6480H10022N1742O2020S44
Exact mass: 145970.2761
Mol weight: 146060.31
Type: Monoclonal antibody

Efficacy:
Antineoplastic, Anti-CD20 antibody

Diseases:
Chronic lymphocytic leukemia
Multiple sclerosis

Targets:
CD20

Pathways of the targets:
Hematopoietic cell lineage (hsa04640)

Classification:
Anatomical Therapeutic Chemical (ATC) classification > L ANTINEOPLASTIC AND IMMUNOMODULATING AGENTS > L01 ANTINEOPLASTIC AGENTS > L01F MONOCLONAL ANTIBODIES AND ANTIBODY DRUG CONJUGATES > L01FA CD20 (Clusters of Differentiation 20) inhibitors > L01FA02 Ofatumumab
Anatomical Therapeutic Chemical (ATC) classification > L ANTINEOPLASTIC AND IMMUNOMODULATING AGENTS > L04 IMMUNOSUPPRESSANTS > L04A IMMUNOSUPPRESSANTS > L04AG Monoclonal antibodies > L04AG12 Ofatumumab
USP drug classification > Antineoplastics > Monoclonal Antibody/Antibody-Drug Conjugate > Anti-CD20 Antibodies > Ofatumumab
Therapeutic category of drugs in Japan > 1  Agents affecting nervous system and sensory organs > 11  Agents affecting central nervous system > 119  Miscellaneous > 1190  Miscellaneous
Target-based classification of drugs > Cell surface molecules and ligands > Other cell surface molecules > CD molecules > CD20
New drug approvals in the USA [br08319.html] > New molecular entities and new therapeutic biological products
New drug approvals in Europe [br08329.html] > European public assessment reports (EPAR) authorised medicine
New drug approvals in Japan [br08318.html] > Drugs with new active ingredients
New drug approvals in the USA, Europe and Japan [br08328.html] > Approval dates by FDA, EMA and PMDA
Pharmacogenomic biomarkers [br08341.html] > Somatic variations in targeted cancer therapies

Comment:
Therapeutic category: 1190
ATC code: L01FA02 L04AG12
Product: D09314<JP/US>

Cross-references:
CAS: 679818-59-8
PubChem: 96025994
